Reaction: 1,2-diacyl-sn-glycerol 3-phosphate (MRSA) + ATP = Phosphatidic acid + ADP
Not balanced or not checked.
Compounds:
- 1,2-diacyl-sn-glycerol 3-phosphate (MRSA) (MNXM1092762; biggM:dag_MRSA)
- ATP (MNXM3; chebi:30616), C10H12N5O13P3, charge -4, SMILES NC1=NC=NC2=C1N=CN2[C@@H]1O[C@H](COP(=O)([O-])OP(=O)([O-])OP(=O)([O-])[O-])[C@@H](O)[C@H]1O
- Phosphatidic acid (MNXM1094071; biggM:ptdoh_MRSA)
- ADP (MNXM40333; chebi:456216), C10H12N5O10P2, charge -3, SMILES NC1=NC=NC2=C1N=CN2[C@@H]1O[C@H](COP(=O)([O-])OP(=O)([O-])[O-])[C@@H](O)[C@H]1O

The same reaction in each source database:
- BiGG: ADP C10H12N5O10P2 + H+ + Phosphatidic acid = ATP C10H12N5O13P3 + 1,2-diacyl-sn-glycerol 3-phosphate (MRSA)

Names: Diacylglycerol kinase

Source identifiers: BiGG DAGK
MetaNetX MNXR155567
